Automatic matches of the figure's words to Mus musculus gene names (unchecked): Cyp27a1, Cyp7a1, Fgfr4, Fgf15, tb, Cyp7b1

Caption: Proposed mechanism for theabrownin reduce cholesterol level. a Theabrownin promoted alternative bile acids synthetic pathway by simultaneous inhibition of intestinal FXR-FGF15 signaling with TCDCA or TUDCA and activation of hepatic FXR-SHP signaling with CDCA.Intestinal FXR-FGF15 signaling inhibits hepatic bile acid synthesis genes CYP7A1, CYP8B1, CYP27A1 and CYP7B1 with no selectivity, whereas hepatic FXR-SHP signaling selectively inhibits CYP8B1 in the classic pathway. Theabrownin in Pu-erh tea induced TCDCA and TUDCA in distal ileum to inhibit FGF15 production and thus, activated bile acid synthesis enzymes. Additionally, increased CDCA production in the liver promoted nuclear FXR expression as well as SHP to inhibit CYP8B1 expression. Ultimately, the combined regulation of decreased intestinal FXR-FGF15 and increased hepatic FXR-SHP on bile acid synthesis enzymes resulted in increased expression of CYP7B1 in alternative pathway and decreased expression of CYP8B1 in classic pathway leading to increased production of CDCA rather than CA. b Proposed mechanism for theabrownin induced attenuation of hepatic cholesterol levels via modulation of gut microbiome-mediated bile acid metabolism. Primary BAs, mainly CA and CDCA, were produced in the liver from cholesterol and conjugated to glycine or taurine to form conjugated BAs and then secreted to the intestinal. BSH enzymes are produced in intestinal microbes and function to hydrolyze conjugated BAs into unconjugated BAs. BSH microbes were suppressed by theabrownin in Pu-erh tea resulting in the accumulation of conjugated BAs in distal ileum. Conjugated BAs inhibited intestinal FXR-FGF15 signaling which subsequently alleviated the suppression of BA synthesis gene expression by this signaling pathway, resulting in increased BA production in alternative synthetic pathway and fecal BA excretion and ultimately, decreased cholesterol levels
Paper: Theabrownin from Pu-erh tea attenuates hypercholesterolemia via modulation of gut microbiota and bile acid metabolism. Fengjie Huang, et al. Nat Commun. 2019;10:4971. PMC6823360, F8
Pathway figure: Proposed mechanism for theabrownin reduce cholesterol level
